Organism: Vaccinia virus (strain Ankara) (VACV)

Member: 3 beta-hydroxysteroid dehydrogenase/Delta 5-->4-isomerase, gene OPG174 (MVA157L), UniProt O57245, EC 1.1.1.145, 5.3.3.1
  a 3beta-hydroxy-Delta(5)-steroid + NAD(+) = a 3-oxo-Delta(5)-steroid + NADH + H(+) [RHEA:24076]
  a 3-oxo-Delta(5)-steroid = a 3-oxo-Delta(4)-steroid [RHEA:14709]
  Function: Catalyzes the oxidative conversion of Delta(5)-ene-3-beta-hydroxy steroid, and the oxidative conversion of ketosteroids. The 3-beta-HSD enzymatic system plays a crucial role in the biosynthesis of all classes of hormonal steroids. During viral infection, steroid production contributes to virulence by inhibiting the host inflammatory response.
  Evidence for the pathway: by similarity

Pathway: steroid biosynthesis (lipid metabolism) in Vaccinia virus (strain Ankara) (VACV).
